MNXR183257: GDP-beta-L-fucose:polypeptide O-alpha-L-fucosyltransferase

Reaction: GDP (MNXM1103285) + (LFuc)1(Ser/Thr)1 (MNXM174096) = GDP-L-fucose (MNXM1106004) + Protein serine (MNXM728743)
Not balanced or not checked.
Compounds:
- GDP (MNXM1103285; chebi:58189), C10H12N5O11P2, charge -3, SMILES NC1=NC2=C(N=CN2[C@@H]2O[C@H](COP(=O)([O-])OP(=O)([O-])[O-])[C@@H](O)[C@H]2O)C(=O)N1
- (LFuc)1(Ser/Thr)1 (MNXM174096; seedM:cpd21738)
- GDP-L-fucose (MNXM1106004; seedM:cpd00272), C16H23N5O15P2, charge -2, SMILES C[C@@H]1O[C@@H](OP(=O)([O-])OP(=O)([O-])OC[C@H]2O[C@@H](N3C=NC4=C3N=C(N)NC4=O)[C@H](O)[C@@H]2O)[C@@H](O)[C@H](O)[C@@H]1O
- Protein serine (MNXM728743; seedM:cpd12044), C4H6N2O3*2, charge 0, SMILES [*]NC(=O)[C@H](CO)NC([*])=O

The same reaction in each source database:
- ModelSEED rxn39936 (GDP-beta-L-fucose:polypeptide O-alpha-L-fucosyltransferase): GDP-L-fucose + Protein serine = GDP + (LFuc)1(Ser/Thr)1
